Naltrexone
Homo sapiens, Comparative Toxicogenomics Database, MeSH D009271

Naltrexone results in increased expression of protein:
- FSHB, LHB (PMID 7745028)

Naltrexone results in increased secretion of protein:
- FSHB, LHB (PMID 6323369)

Naltrexone results in decreased activity of protein:
- NOS2 (PMID 15694688)

Interactions in context:
- Naltrexone inhibits the reaction [Methamphetamine results in increased cleavage of ATF6 protein] (PMID 27323860)
- Naltrexone inhibits the reaction [Methamphetamine results in increased expression of DDIT3 mRNA] (PMID 27323860)
- Naltrexone inhibits the reaction [Methamphetamine results in increased expression of DDIT3 protein] (PMID 27323860)
- DRD2 affects the susceptibility to Naltrexone (PMID 19523047)
- Naltrexone inhibits the reaction [Methamphetamine results in increased phosphorylation of EIF2AK3 protein] (PMID 27323860)
- Naltrexone inhibits the reaction [Methamphetamine results in increased phosphorylation of ERN1 protein] (PMID 27323860)
- GABRA6 affects the susceptibility to Naltrexone (PMID 19523047)
- GABRB2 affects the susceptibility to Naltrexone (PMID 19523047)
- Naltrexone inhibits the reaction [Methamphetamine results in increased expression of HSPA5 mRNA] (PMID 27323860)
- [[Naltrexone binds to and results in decreased activity of OPRM1 protein] which co-treated with Morphine] results in increased expression of Cyclic AMP (PMID 11413242)
- OPRM1 affects the susceptibility to Naltrexone (PMID 18250251)
- SLC6A3 gene polymorphism affects the susceptibility to Naltrexone (PMID 18552399)

Effects on cell and tissue processes:
- Naltrexone results in decreased apoptotic process, in Oligodendroglia (PMID 15694688)
- Naltrexone inhibits the reaction [Methamphetamine results in increased cell death], in Astrocytes, Cell Line (PMID 27323860)
- Naltrexone results in increased cell population proliferation, in Cell Line, Tumor (PMID 2243594)
- Naltrexone promotes the reaction [Butorphanol results in increased positive regulation of urine volume], in Urine (PMID 17909753)
- [Naltrexone co-treated with Isradipine] inhibits the reaction [Cocaine results in increased regulation of blood pressure], in Cardiovascular System (PMID 12957222)
- Naltrexone results in increased regulation of heart rate, in Heart (PMID 10812285)
